Curated chemical-gene interactions, Comparative Toxicogenomics Database
Organism: Gobiocypris rarus

The compound results in increased expression of mRNA:
- ESR2B, VTG2 (PMID 18348291)

The compound results in decreased expression of mRNA:
- ESR2B (PMID 18348291)

Compound: 2,4-dichlorophenol (MeSH C004762)
